# (S)-N-methylcanadine 1-hydroxylase
KEGG ortholog K20621
Symbol: CYP82Y1
EC: 1.14.14.166

Reactions catalysed
(S)-cis-N-Methylcanadine + [Reduced NADPH---hemoprotein reductase] + Oxygen <=> (S)-1-Hydroxy-cis-N-methylcanadine + [Oxidized NADPH---hemoprotein reductase] + H2O (R11687)

Pathways
Isoquinoline alkaloid biosynthesis (map00950)
Metabolic pathways (map01100)
Biosynthesis of secondary metabolites (map01110)

Modules
Noscapine biosynthesis, (S)-reticuline => noscapine (M00946)

Functional classification
KEGG Orthology (KO) > Brite Hierarchies > Protein families: metabolism > Cytochrome P450
Enzymes > 1. Oxidoreductases > 1.14  Acting on paired donors, with incorporation or reduction of molecular oxygen > 1.14.14  With reduced flavin or flavoprotein as one donor, and incorporation of one atom of oxygen into the other donor > 1.14.14.166  (S)-N-methylcanadine 1-hydroxylase
Cytochrome P450 > Cytochrome P450, plant type > CYP82 family

References
Dang TT and Facchini PJ. CYP82Y1 is N-methylcanadine 1-hydroxylase, a key noscapine biosynthetic enzyme in opium poppy. J Biol Chem 289:2013-26 (2014) doi:10.1074/jbc.M113.505099
